Relations of Homo sapiens RB1CC1 in Comparative Toxicogenomics Database, through Pathway Commons
This database curates links between chemicals and genes. Its gene-to-gene pairs are inferred by rule, often only because both genes are linked to the same chemical, so the cited papers may not show a direct effect.

RB1CC1 changes the state of BECN2 [PMID 27305347]; GPRASP1 [PMID 27305347]; TP53.
RB1CC1 controls expression of CDKN1A; TP53.
RB1CC1 has its expression controlled by PIK3CA [PMID 20453058]; TNF [PMID 33609687].
RB1CC1 is affected by 2,3,7,8-tetrachlorodibenzodioxine [PMID 15034205, 21632981, 34747641]; Copper [PMID 20971185]; Enterolactone [PMID 19167446]; FR900359 [PMID 37730182]; Lactic Acid [PMID 30851411]; N(alpha)-methyl-L-tryptophan [PMID 31054353]; acrylamide [PMID 32763439]; aristolochic acid A [PMID 33212167]; atrazine [PMID 22378314]; benzo[a]pyrene [PMID 27901495]; benzo[a]pyrene diol epoxide I [PMID 20018196]; bisphenol A [PMID 26063408, 29275510, 30903817, 33296240]; bortezomib [PMID 20977926]; caffeine [PMID 35688186]; clorgyline [PMID 19691856]; cobalt dichloride [PMID 19376846, 24386269]; copper(II) sulfate [PMID 19549813]; coumestrol [PMID 19167446]; cyclosporin A [PMID 20106945, 25562108, 27989131]; dicoumarol [PMID 16061648]; dicrotophos [PMID 28302478]; elesclomol [PMID 18723479]; hexadecanoic acid [PMID 28073184]; kojic acid [PMID 16595896]; leflunomide [PMID 28988120].
RB1CC1 is affected by methylarsonous acid [PMID 23487506]; mifepristone [PMID 17584828]; oxybenzone [PMID 36581016]; paracetamol [PMID 27761495]; perfluorooctane-1-sulfonic acid [PMID 27153767]; progesterone [PMID 18037150]; sodium arsenite [PMID 28595984, 34032870]; sunitinib [PMID 31533062]; trovafloxacin [PMID 33609687]; urethane [PMID 28818685]; valproic acid [PMID 23179753, 27188386, 29154799].